Regulon: SigM regulon
Species: Bacillus subtilis 168
Database: DBTBS 4.1
Description: Essential for growth and survival in high concentrations of salt; expression positively autoregulated through a sigma-M promoter; expression maximal during exponential growth and increased in high concentrations of salt; activity negatively regulated by YhdL and YhdK
Regulator gene: RNA polymerase ECF (extracytoplasmic function)-type sigma factor (sigma(M))
Positions: relative to the transcription start

Activated targets (9):
Operon sigM-yhdLK
  - sigM, RNA polymerase ECF (extracytoplasmic function)-type sigma factor (sigma(M)): site GTAATGTGCAACTTTAAACCTTTCTTATGCGTGTATAACATAGA at -40:+4, Horsburgh MJ & Moir A (1999): PE DB NB RG; Cao M, et al. (2002): AR
  - yhdL
  - yhdK
- yqjL, putative hydrolase: Cao M, et al. (2005): RG DB; Cao M, et al. (2002): AR
- ywoA: site TTATTTGAAACTTTTCATGAGTAAGATTAGTCTACTAAATATAA at -38:+6, Cao M & Helmann JD (2002): HB PE DB RG; Cao M, et al. (2002): AR; Ohki R, et al. (2003): NB RG DB; Thackray PD, et al. (2003): RG; Mascher T, et al. (2003): HB
Operon yjbCD
  - yjbD: site TAAGAACATATCATGAACATTAAAAATTTGCTGGATTGACACATTTTTTTCTTAGGATAC at -50:+10, Leelakriangsak M, et al. (2007): ND; Thackray PD, et al. (2003): RG
Operon yrhIJ
  - yrhJ: Thackray PD, et al. (2003): RG
- radC: Thackray PD, et al. (2003): RG
Operon yra
  - yraA: Thackray PD, et al. (2003): RG
